MNXR193322: 3-oxoacyl-[acyl-carrier-protein] reductase

Reaction: a (3R)-3-hydroxy-4-methylpentanoyl-[acp] + NADP(+) = a 4-methyl-3-oxopentanoyl-[acp] + H(+) + NADPH
Mass and charge balanced.
Compounds:
- a (3R)-3-hydroxy-4-methylpentanoyl-[acp] (MNXM1133892; metacycM:4-Methyl-3-Hydroxypentanoyl-ACP), C20H35N3O10PS*2, charge -1, SMILES [*]N[C@@H](COP(=O)([O-])OCC(C)(C)[C@@H](O)C(=O)NCCC(=O)NCCSC(=O)C[C@H](O)C(C)C)C([*])=O
- NADP(+) (MNXM5; chebi:58349), C21H25N7O17P3, charge -3, SMILES NC(=O)C1=CC=C[N+]([C@@H]2O[C@H](COP(=O)([O-])OP(=O)([O-])OC[C@H]3O[C@@H](N4C=NC5=C4N=CN=C5N)[C@H](OP(=O)([O-])[O-])[C@@H]3O)[C@@H](O)[C@H]2O)=C1
- a 4-methyl-3-oxopentanoyl-[acp] (MNXM1133894; metacycM:4-Methyl-3-Oxopentanoyl-ACP), C20H33N3O10PS*2, charge -1, SMILES [*]N[C@@H](COP(=O)([O-])OCC(C)(C)[C@@H](O)C(=O)NCCC(=O)NCCSC(=O)CC(=O)C(C)C)C([*])=O
- H(+) (MNXM1; mnx:PROTON), H, charge 1, SMILES [H+]
- NADPH (MNXM738702; chebi:57783), C21H26N7O17P3, charge -4, SMILES NC(=O)C1=CN([C@@H]2O[C@H](COP(=O)([O-])OP(=O)([O-])OC[C@H]3O[C@@H](N4C=NC5=C4N=CN=C5N)[C@H](OP(=O)([O-])[O-])[C@@H]3O)[C@@H](O)[C@H]2O)C=CC1
EC numbers: 1.1.1.100 (3-oxoacyl-[acyl-carrier-protein] reductase)

The same reaction in each source database:
- MetaCyc RXN-21676: a (3R)-3-hydroxy-4-methylpentanoyl-[acp] + NADP+ <= a 4-methyl-3-oxopentanoyl-[acp] + NADPH + H+
